Kinetic measurements of one enzymatic reaction
Candida intermedia: aldehyde reductase (EC 1.1.1.21). Source: Multiple forms of xylose reductase in Candida intermedia: comparison of their functional properties using quantitative structure-activity relationships, steady-state kinetic analysis, and pH studies (PMID 14690376).
  reverse direction; rate law Michaelis-Menten; pH 7, 25 °C; concentration(NADH) 0.00022 M, kcat/Km(L-Arabinose) 4.82e+05 M^-1 s^-1, Km(L-Arabinose) 2.8e-05 M, kcat 13.5 s^-1
Oryctolagus cuniculus: L-iditol 2-dehydrogenase (EC 1.1.1.14). Source: Effects of elevated glucose concentrations on the metabolism of the aortic wall (PMID 4640951).
  forward direction; tissue aorta; pH 9.6, 30 °C; Km(L-Arabitol) 0.0087 M, concentration(NAD+) 0.003 M
Ovis aries: L-iditol 2-dehydrogenase (EC 1.1.1.14), SORD (P07846). Source: Polyol dehydrogenases. 4. Crystallization of the L-iditol dehydrogenase of sheep liver (PMID 13914358).
  forward direction; tissue liver

Reaction: NAD+ + L-Arabitol <-> NADH + H+ + L-Arabinose (SABIO-RK)